xyloglucan degradation II (exoglucanase) in Streptomyces coelicolor A3(2)
Subsystem of Sco-GEM, a genome-scale metabolic model of Streptomyces coelicolor A3(2). It holds 4 reactions and 2 genes.
The model file names no subsystems; reactions are grouped by the subsystem or pathway that their identifiers have in BiGG, VMH, KEGG or MetaCyc, so a group may be only a fragment of its pathway.

reaction | equation | compartment | EC | gene rule | PMID
IPAXYL: isoprimeverose alpha-xylosidase | H2O + isoprimeverose => D-Glucose + D-Xylose | cytoplasm | 3.2.1.177 | G_SCO1055 | -
XGLCOLIG: XXLG xyloglucan oligosaccharide beta-galactosidase | H2O + XXLGxyloglucanoligosaccharide => XXXGxyloglucanoligosaccharide + D-Galactose | cytoplasm | 3.2.1.23 | G_SCO2430 | -
XLLGXYL: XLLG xyloglucan oligosaccharide beta-galactosidase | 2 H2O + XLLGxyloglucanoligosaccharide => XXXGxyloglucanoligosaccharide + 2 D-Galactose | cytoplasm | 3.2.1.23 | G_SCO2430 | -
XLXG: XLXG xyloglucan oligosaccharide beta-galactosidase | H2O + XLXGxyloglucanoligosaccharide => XXXGxyloglucanoligosaccharide + D-Galactose | cytoplasm | 3.2.1.23 | G_SCO2430 | -